Caption: Metabolic activation of 6-NC and the DNA adducts formed by the nitroreduction pathway.
Paper: Translesion synthesis of 6-nitrochrysene-derived 2ʹ-deoxyadenosine adduct in human cells. Brent V. Powell, et al. DNA Repair (Amst). ;95:102935-102935. PMC7669628, SF1
Pathway figure: Translesion synthesis of 6-nitrochrysene-derived 2ʹ-deoxyadenosine adduct in human cells
